Organism: Homo sapiens

Regulation collected from pathway and interaction resources:
RAD17 (Cell cycle checkpoint protein RAD17) inhibits [this gene product] [ACSN, HPRD; PMID 14726013, 15459660, 15703371, 16697054, 16885023, 17102137, 17116885, 17296725, 17303408, 17493829, 17582221, 19793801, 19847258, 20478261, 8943031, 9524127, 15538388]
RFC2 (Replication factor C subunit 2) inhibits [this gene product] [ACSN; PMID 14726013, 15459660, 15703371, 16697054, 16885023, 17102137, 17116885, 17296725, 17303408, 17493829, 17582221, 19793801, 19847258, 20478261, 8943031, 9524127]
RFC3 (Replication factor C subunit 3) inhibits [this gene product] [ACSN; PMID 14726013, 15459660, 15703371, 16697054, 16885023, 17102137, 17116885, 17296725, 17303408, 17493829, 17582221, 19793801, 19847258, 20478261, 8943031, 9524127]
RFC4 (Replication factor C subunit 4) inhibits [this gene product] [ACSN; PMID 14726013, 15459660, 15703371, 16697054, 16885023, 17102137, 17116885, 17296725, 17303408, 17493829, 17582221, 19793801, 19847258, 20478261, 8943031, 9524127]
RFC5 (Replication factor C subunit 5) inhibits [this gene product] [ACSN; PMID 14726013, 15459660, 15703371, 16697054, 16885023, 17102137, 17116885, 17296725, 17303408, 17493829, 17582221, 19793801, 19847258, 20478261, 8943031, 9524127]
CDC7 (Cell division cycle 7-related protein kinase) activates [this gene product] [ACSN, HINT, HPRD, Lit-BM-17, PhosphoPoint, SIGNOR, Wang; PMID 15279786, 17018296, 17102137, 17116885, 17296725, 17303408, 17582221, 17660363, 18590585, 19793801, 7575488, 10846177, 22540012, 12614612, 21070963]
DBF4 (Protein DBF4 homolog A) activates [this gene product] [ACSN, HINT, HPRD, Lit-BM-17, SPIKE, Wang; PMID 15279786, 17018296, 17102137, 17116885, 17296725, 17303408, 17582221, 17660363, 18590585, 19793801, 7575488, 10846177, 22540012, 12614612, 16189514]
CDK1 (Cyclin-dependent kinase 1) acts on [this gene product] [ACSN, PhosphoSite, REACH, RLIMS-P, iPTMnet; PMID 15279786, 17102137, 17116885, 17296725, 17303408, 17582221, 17660363, 18590585, 19793801, 7575488, 23720738, 30062004]
CDK2 (Cyclin-dependent kinase 2) acts on [this gene product] [ACSN, HPRD, PhosphoSite, REACH, iPTMnet; PMID 15279786, 17102137, 17116885, 17296725, 17303408, 17582221, 17660363, 18590585, 19793801, 7575488, 30062004]
E2F1 (Transcription factor E2F1) activates [this gene product] [ACSN, SPIKE; PMID 14990995, 18328430, 18319725]
E2F2 (Transcription factor E2F2) activates [this gene product] [ACSN, SPIKE; PMID 14990995, 18319725]
E2F3 (Transcription factor E2F3) activates [this gene product] [ACSN, SPIKE; PMID 14990995, 18319725]
E2F4 (Transcription factor E2F4) activates [this gene product] [ACSN, SPIKE; PMID 14990995, 18319725]
LYN (Tyrosine-protein kinase Lyn) activates [this gene product] [PhosphoSite, REACH, SIGNOR, iPTMnet; PMID 23764002, 30062004]
PLK1 (Serine/threonine-protein kinase PLK1) acts on [this gene product] [HPRD, PhosphoPoint, SPIKE; PMID 15654075, 17145710]
UBE3A (Ubiquitin-protein ligase E3A) inhibits [this gene product] [HPRD, SIGNOR, SPIKE; PMID 9852095, 16713569]
ATM (Serine-protein kinase ATM) acts on [this gene product] [SPIKE; PMID 17525332]
ATR (Serine/threonine-protein kinase ATR) activates [this gene product] [SPIKE, Wang; PMID 17478428]
CDK7 (Cyclin-dependent kinase 7) acts on [this gene product] [HPRD, PhosphoPoint; PMID 11056214]
EIF3E (Eukaryotic translation initiation factor 3 subunit E) activates [this gene product] [SIGNOR; PMID 17310990]
MYCN (N-myc proto-oncogene protein) activates [this gene product] [SPIKE; PMID 17826980]
Signalling regulators without a cited paper, each activates [this gene product]: ARAF, CDK4 [PhosphoNetworks, Wang]; DYRK2, STK17A [Wang]
E2F4 (Transcription factor E2F4) induces transcription of [this gene product] [DoRothEA-A, ENCODE-proximal, GEREDB, HTRIdb, PAZAR, ReMap, TFactS, DoRothEA confidence A; PMID 14990995, 17531812]
MYCN (N-myc proto-oncogene protein) induces transcription of [this gene product] [DoRothEA-A, HTRI, HTRIdb, TRRUST, DoRothEA confidence A; PMID 15668898, 17826980]
PPARG (Peroxisome proliferator-activated receptor gamma) represses transcription of [this gene product] [ExTRI, GEREDB, NTNU.Curated; PMID 12677008, 20300579]
E2F1 (Transcription factor E2F1) induces transcription of [this gene product] [ARACNe-GTEx, GEREDB, JASPAR, ReMap, TFactS, DoRothEA confidence A; PMID 14990995]
E2F2 (Transcription factor E2F2) induces transcription of [this gene product] [GEREDB, HOCOMOCO, TFactS, DoRothEA confidence A; PMID 14990995]
E2F3 (Transcription factor E2F3) induces transcription of [this gene product] [GEREDB, JASPAR, TFactS, DoRothEA confidence A; PMID 14990995]
ESR1 (Estrogen receptor) regulates transcription of [this gene product] [HTRIdb; PMID 18414489]
FOXP3 (Forkhead box protein P3) regulates transcription of [this gene product] [HTRIdb; PMID 20554955]
MSC (Musculin) represses transcription of [this gene product] [TRRUST, DoRothEA confidence D; PMID 15213307]
MYC (Myc proto-oncogene protein) induces transcription of [this gene product] [DoRothEA-A, HTRI, HTRIdb, RegNetwork, TRED, DoRothEA confidence A; PMID 12695333]
TP53 (Cellular tumor antigen p53) represses transcription of [this gene product] [ARACNe-GTEx, ExTRI, GEREDB, RegNetwork, TRED, TRRUST, DoRothEA confidence A; PMID 15899946]
VDR (Vitamin D3 receptor) induces transcription of [this gene product] [ExTRI, NTNU.Curated; PMID 21088000]
Phosphorylation at Ser121 by CDK1 [PhosphoSite, REACH, RLIMS-P; PMID 23720738, 30062004]; CDK2 [PhosphoSite, REACH; PMID 30062004]
Phosphorylation at Ser365 by CDK2 [HPRD, PhosphoSite]
Phosphorylation at Tyr600 by LYN [PhosphoSite, REACH, SIGNOR; PMID 23764002, 30062004]
Binding partners, no direction known: APP [HINT, InnateDB; PMID 21244100, 21832049]; ATR+ATRIP [SPIKE; PMID 15210935]; CCNH [HPRD, SPIKE; PMID 11056214, 16189514]; CDC45 [BioGRID, HINT, HPRD, SPIKE, Wang; PMID 10518787, 12614612, 16189514]; CDC6 [HPRD, Lit-BM-17; PMID 10464337, 12614612, 23397142]; CDKN1B [DOMINO, HPRD, Lit-BM-17; PMID 16289477]; FHL2 [HPRD, MPPI, SPIKE; PMID 10649446, 16713569]; IKBKG [HINT, InnateDB, IntAct, Lit-BM-17, SPIKE; PMID 14743216, 20098747, 17145710]; INTS6 [IntAct, Lit-BM-17; PMID 17310990]; MBIP [HPRD, SPIKE; PMID 16189514]; MCM10 [HPRD, Lit-BM-17, SPIKE; PMID 15232106, 26186194, 16189514]; MCM2 [HINT, HPRD, IntAct, Lit-BM-17, SPIKE, Wang; PMID 12694531, 16899510, 17296731, 22540012, 23764002, 33961781, 10567526, 10748114, 12207017, 15232106, 8798650, 26186194, 9099751, 16189514]; MCM3 [HINT, HPRD, SPIKE, Wang; PMID 15236977, 17296731, 23764002, 32453425, 33961781, 34694004, 34700328, 36608662, 37506699, 10464337, 12614612, 7601140, 8631321, 16189514]; MCM4 [HINT, HPRD, InnateDB, IntAct, Lit-BM-17, SPIKE, Wang; PMID 12364596, 12694531, 15236977, 17296731, 22540012, 23764002, 24299456, 32453425, 34694004, 34700328, 36608662, 37506699, 10567526, 10748114, 12207017, 12614612, 15232106, 7601140, 8631321, 8798650, 9099751, 17145710]; MCM5 [HINT, HPRD, IntAct, Lit-BM-17, SPIKE, Wang; PMID 23764002, 32453425, 33961781, 36608662, 15232106, 11248027, 9099751, 16189514]; MCM6 [HINT, HPRD, IntAct, SPIKE, Wang; PMID 12694531, 16438930, 17296731, 23764002, 26496610, 34694004, 36608662, 12614612, 17145710]; [this gene product] [HINT, HPRD, Lit-BM-17; PMID 12694531, 15236977, 23764002, 12614612]; MCMBP [HINT, HuRI, InnateDB, IntAct; PMID 17296731, 22540012, 24299456, 26871637, 25416956, 32296183]; MNAT1 [HPRD, Lit-BM-17, SPIKE; PMID 11056214, 16189514]; MYC [HINT, IntAct, Lit-BM-17, SPIKE; PMID 17314511, 17353931]; NFKBIA [CancerCellMap, HPRD, NetPath, SPIKE; PMID 14743216, 17145710]; ORC1 [HPRD, SPIKE, Wang; PMID 12614612, 16189514]; ORC2 [HPRD, SPIKE, Wang; PMID 12614612, 16189514]; ORC3 [HPRD, Lit-BM-17, SPIKE, Wang; PMID 12614612, 15232106, 17145710]; ORC4 [HPRD, Lit-BM-17, SPIKE, Wang; PMID 15232106, 16189514]; ORC5 [HPRD, Wang; PMID 12614612]; ORC6 [HPRD, Lit-BM-17, SPIKE, Wang; PMID 15232106, 17145710]; RB1 [BioGRID, HINT, HPRD, Lit-BM-17, SPIKE; PMID 9705868, 9566894, 12519773, 16912045, 16189514]; RBL1 [HPRD, SPIKE; PMID 9566894, 16189514]; RBM8A [HPRD, SPIKE; PMID 16189514]
Binding partners, no direction known: SMC1A [HPRD, IntAct, SPIKE; PMID 16438930, 17145710]; SSRP1 [HINT, IntAct, SPIKE; PMID 16902406, 35271311]; TREX1 [HPRD, SPIKE; PMID 15210935, 16189514]; VHL [HINT, SPIKE; PMID 17353931, 21658608, 17145710]

Intercellular roles and location: intracellular
NetPath pathways: Tumor necrosis factor (TNF) alpha

Target: MCM7
Identifier: P33993
Protein name: DNA replication licensing factor MCM7